Biosynthesis of grixazone A in Streptomyces griseus subsp. griseus NBRC 13350

Organism: Streptomyces griseus subsp. griseus NBRC 13350 (NCBI taxon 455632)
Biosynthetic class: terpene
Locus: AP009493.1, positions 4957169-4972074
Annotation: completeness unknown, quality questionable.

Compounds
- grixazone A: C18H15N3O6S, 401.0682 Da; SMILES CC(=O)N[C@@H](CSC1=C(C(=O)C=C2C1=NC3=C(O2)C=CC(=C3)C=O)N)C(=O)O; bioactivity: antibacterial at 100.0 µg/mL, pigment; structure evidence: NMR [doi:10.7164/antibiotics.57.218]; database ids pubchem:71464599

Genes, in cluster order
- griT (SGR_4238, BAG21067.1; 400 aa, - strand): putative LuxR-family transcriptional regulator
- griS (SGR_4239, BAG21068.1; 207 aa, + strand): GriS protein
- griR (SGR_4240, BAG21069.1; 307 aa, + strand): transcriptional regulator. predicted role: regulatory
- griA (SGR_4241, BAG21070.1; 459 aa, + strand): putative FAD-dependent oxygenase. predicted role: biosynthetic, additional
- griB (SGR_4242, BAG21071.1; 450 aa, + strand): putative grixazone transporter. predicted role: transport
- griC (SGR_4243, BAG21072.1; 352 aa, + strand): arylcarboxylate reductase component. predicted role: biosynthetic, additional; domain order AMP-binding
- griD (SGR_4244, BAG21073.1; 456 aa, + strand): arylcarboxylate reductase component. predicted role: biosynthetic, additional; domains Aldedh
- griE (SGR_4245, BAG21074.1; 129 aa, + strand): copper chaperon. predicted role: biosynthetic; domains melC
- griF (SGR_4246, BAG21075.1; 306 aa, + strand): ortho-aminophenol oxidase
- griG (SGR_4247, BAG21076.1; 452 aa, + strand): putative 3,4-AHBA transporter. predicted role: transport
- griH (SGR_4248, BAG21077.1; 396 aa, - strand): Conversion of 2-amino-4,5-dihydroxy-6-one-heptanoic acid-7-phosphate to 3-amino-4-hydroxybenzoic acid
- griI (SGR_4249, BAG21078.1; 274 aa, - strand): aldolase
- griJ (SGR_4250, BAG21079.1; 427 aa, - strand): putative aspartokinase homologue

Enzyme order: GriI -> GriH => 3-Amino-4-hydroxybenzoic acid (C1=CC(=C(C=C1C(=O)O)N)O), The product of GriI proposed, but not detected [doi:10.1074/jbc.m608103200]
Enzyme order: GriC+GriD => 3-amino-4-hydroxybenzaldehyde (C1=CC(=C(C=C1C=O)N)O) [doi:10.1038/ja.2007.52]
Enzyme order: GriE+GriF => Grixazone A (CC(=O)NC(CSC1=C(C(=O)C=C2C1=NC3=C(O2)C=CC(=C3)C=O)N)C(=O)O), This is a 4 step path. The product of the first step was identified by mass spectrometry. The product of the second step was determined by MS and NMR. The second step was proposed to be non-enzymatical. The product of the third step was not detected, was only proposed.  [doi:10.1074/jbc.m505806200]

Operon: griT
Operon: griR, griS
Operon: griR
Operon: griA, griB
Operon: griG, griE, griC, griF, griD
Operon: griI, griH, griJ

References: PMID 17617696, PMID 18375553, PMID 18364359, PMID 18310036, doi:10.1074/jbc.m608103200, doi:10.1038/ja.2007.52, doi:10.1074/jbc.m505806200, doi:10.7164/antibiotics.57.218